Kinetic measurements of one enzymatic reaction
Xanthomonas campestris: L-fuconate dehydratase (EC 4.2.1.68), XCC4069 (Q8P3K2). Source: Evolution of Enzymatic Activities in the Enolase Superfamily: l-Fuconate Dehydratase from Xanthomonas campestris (PMID 17144652).
  forward direction; recombinant; pH 8, 30 °C; concentration(unknown compound) 1e-06 M, Km(D-Arabinonate) 0.0021 ± 0.0009 M, kcat/Km(D-Arabinonate) 830 M^-1 s^-1, kcat 2.4 ± 0.07 s^-1, concentration(D-Arabinonate) 0.01 M

Reaction: D-Arabinonate <-> H2O + 2-Dehydro-3-deoxy-D-arabinonate (SABIO-RK)